Pathway: 5-phospho-alpha-D-ribose 1-diphosphate biosynthesis
Organism: Haemophilus ducreyi (strain 35000HP / ATCC 700724)

Class: Metabolic intermediate biosynthesis

Sub-pathway: 5-phospho-alpha-D-ribose 1-diphosphate from D-ribose 5-phosphate (route I)
Step 1 of 1: Ribose-phosphate pyrophosphokinase, gene prs (HD_1627), UniProt Q7VL55, EC 2.7.6.1
  D-ribose 5-phosphate + ATP = 5-phospho-alpha-D-ribose 1-diphosphate + AMP + H(+) [RHEA:15609]
  Cofactors: Mg(2+)
  Location: Cytoplasm
  Evidence for the pathway: by sequence model
